# L19_leader regulon

Organism: Bacillus licheniformis DSM 13
Source: RegPrecise 3
Regulator type: RNA regulatory element
Size: 1 genes in 1 operons
Method: comparative genomics reconstruction; positions are relative to the first gene's start codon

Regulated operons:
Operon rplS
  Element: CGATGTTCCGCTGTG... at -60 (score 43.7)
  rplS (BLi01824): LSU ribosomal protein L19p

Biological process: Ribosome biogenesis
Regulator family: RF00556
Regulog: L19_leader - Bacillales
